Glycolysis in Escherichia coli (strain K12 / DH10B)

Class: Carbohydrate degradation

Sub-pathway: D-glyceraldehyde 3-phosphate and glycerone phosphate from D-glucose
Step 2 of 4: Glucose-6-phosphate isomerase, gene pgi (ECDH10B_4214), UniProt B1XC24, EC 5.3.1.9
  alpha-D-glucose 6-phosphate = beta-D-fructose 6-phosphate [RHEA:11816]
  Location: Cytoplasm
  Evidence for the pathway: by sequence model
Step 3 of 4: ATP-dependent 6-phosphofructokinase isozyme 1, gene pfkA (ECDH10B_4105), UniProt B1XB82, EC 2.7.1.11
  beta-D-fructose 6-phosphate + ATP = beta-D-fructose 1,6-bisphosphate + ADP + H(+) [RHEA:16109]
  Cofactors: Mg(2+)
  Regulation: Allosterically activated by ADP and other diphosphonucleosides, and allosterically inhibited by phosphoenolpyruvate.
  Location: Cytoplasm
  Evidence for the pathway: by sequence model

Sub-pathway: D-glyceraldehyde 3-phosphate from glycerone phosphate
Step 1 of 1: Triosephosphate isomerase, gene tpiA (ECDH10B_4108), UniProt B1XB85, EC 5.3.1.1
  D-glyceraldehyde 3-phosphate = dihydroxyacetone phosphate [RHEA:18585]
  Location: Cytoplasm
  Evidence for the pathway: by sequence model

Sub-pathway: pyruvate from D-glyceraldehyde 3-phosphate
Step 3 of 5: 2,3-bisphosphoglycerate-dependent phosphoglycerate mutase, gene gpmA (ECDH10B_0822), UniProt B1X786, EC 5.4.2.11
  (2R)-2-phosphoglycerate = (2R)-3-phosphoglycerate [RHEA:15901]
  Evidence for the pathway: by sequence model
Step 3 of 5: Probable phosphoglycerate mutase GpmB, gene gpmB (ECDH10B_4553), UniProt B1XFK5, EC 5.4.2.-
  (2R)-2-phosphoglycerate = (2R)-3-phosphoglycerate [RHEA:15901]
  Evidence for the pathway: by sequence model
Step 4 of 5: Enolase, gene eno (ECDH10B_2946), UniProt B1XDI9, EC 4.2.1.11
  (2R)-2-phosphoglycerate = phosphoenolpyruvate + H2O [RHEA:10164]
  Cofactors: Mg(2+)
  Location: Cytoplasm. Secreted. Cell surface
  Function: Catalyzes the reversible conversion of 2-phosphoglycerate (2-PG) into phosphoenolpyruvate (PEP). It is essential for the degradation of carbohydrates via glycolysis.
  Evidence for the pathway: by sequence model
